S-adenosylmethioninamine biosynthesis in Archaeoglobus fulgidus (strain ATCC 49558 / DSM 4304 / JCM 9628 / NBRC 100126 / VC-16)

Class: Amine and polyamine biosynthesis

Sub-pathway: S-adenosylmethioninamine from S-adenosyl-L-methionine
Step 1 of 1: S-adenosylmethionine decarboxylase proenzyme, gene speH (AF_1610), UniProt O28663, EC 4.1.1.50
  S-adenosyl-L-methionine + H(+) = S-adenosyl 3-(methylsulfanyl)propylamine + CO2 [RHEA:15981]
  Cofactors: pyruvate
  Evidence for the pathway: by sequence model
